Taurine degradation via aerobic pathway in Alcaligenes xylosoxydans xylosoxydans (Achromobacter xylosoxidans)

Class: Organosulfur degradation

Sub-pathway: acetyl phosphate and sulfite from taurine
Step 2 of 2: Sulfoacetaldehyde acetyltransferase, gene xsc, UniProt Q84H41, EC 2.3.3.15
  acetyl phosphate + sulfite + H(+) = sulfoacetaldehyde + phosphate [RHEA:24204]
  Cofactors: Mg(2+), thiamine diphosphate
  Location: Cytoplasm
